RAB5B (RAB5B, member RAS oncogene family)
Signalling relations curated in SPIKE. Organism: Homo sapiens.

Member of: Rab GTPases (family)